COL8A1 (collagen, type VIII, alpha 1)
Signalling relations curated in SPIKE. Organism: Homo sapiens.

Interacts with: ADAMTSL4 (Y2H) [PMID 19060904]; PXN (IP) [PMID 16713569]; EFEMP2 (IP) [PMID 16189514, 16713569]; ITGA2 (IP) [PMID 16713569]; ITGA1 (IP) [PMID 16713569]; KLHL12 (IP) [PMID 16189514, 16713569]; VCL (IP) [PMID 16713569]; COL8A2 (IP) [PMID 16713569]; KRTAP4-12 (IP) [PMID 16189514, 16713569]; UBQLN4 (IP) [PMID 16713569]